Transport systems of one family in the Transporter Classification Database (α-Type Channels).

The Bacillus SpoIIQ/SpoIIIAH transcompartment channel
  Example: The SpoIIQ/SpoIIIAH complex of Bacillus subtilis SpoIIQ (P71044) SpoIIIAH (P49785) [Bacteria]
  Proteins: spoIIQ (P71044) - Stage II sporulation protein Q - Bacillus subtilis (strain 168) - 1 TMS - Forespore membrane / Single-pass membrane protein; spoIIIAH (P49785) - Stage III sporulation protein AH - Bacillus subtilis (strain 168) - 1 TMS - Cell membrane / Single-pass membrane protein
  Structures: 3TUF, 3UZ0
  PMIDs: 9150240, 9384377, 9140963, 10781563, 15044948, 15574594, 15882622, 15752199, 16164552, 16959571, 17824930, 18077456, 18485064, 18812514, 8969508, 19383706

SpoIIQ homologue of one of the two components (SpoIIQ and SpoIIIAH) of the gap junction-like channel-forming complex of B. subtilis. Several SpoIIQ homologues in various E. coli strains were identified, but no homologue of the SpoIIAH component was found. Therefore, pore formation can not be inferred.
  Protein: B7LEG0 - Outer membrane lipoprotein - Escherichia coli (strain 55989 / EAEC)

Uncharacterized metaloprotease family M23 of 245 aas. Shows sequence similarity to SpoIIQ in an 80 residue region, residues 140 - 220 in both proteins.
  Protein: B7L5V2 - Putative peptidase - Escherichia coli (strain 55989 / EAEC)

Proteins: G6BHQ4 - Peptidase, M23 family - Clostridioides difficile 050-P50-2011 - 1 TMS; Q18B63 - Stage III sporulation protein AH - Peptoclostridium difficile (strain 630) - 1 TMS

This is The Bacillus Gap Junction-like Channel-forming Complex (GJ-CC) Family (TC 1.A.34).